31-norcycloartenol (cpd23610) in ModelSEED biochemistry

formula C29H48O, charge 0, mass 412.0; SMILES CC(C)=CCC[C@@H](C)[C@H]1CC[C@@]2(C)[C@@H]3CC[C@H]4[C@H](C)[C@@H](O)CC[C@@]45C[C@@]35CC[C@]12C; InChIKey XZEUYTKSAYNYPK-WXPWFURYSA-N

Synonyms: (3beta,9beta)-4beta-demethyl-9,19-cyclolanost-24-en-3-ol; 4alpha,14alpha-dimethyl-9beta,19-cyclo-5alpha-cholest-24-en-3beta-ol

MetaCyc CPD-12850

Formed in:
- H+ + Cycloartenol + Demethylated-methyl-acceptors <=> 31-norcycloartenol + Methylated-methyl-acceptors (rxn22205, EC 2.1.1.-)
- NADPH + H+ + 4alpha,14alpha-dimethyl-9beta,19-cyclo-5alpha-cholest-24-en-3-one <=> NADP + 31-norcycloartenol (rxn28204, EC 1.1.1.-)
Consumed in:
- 31-norcycloartenol <=> 29-norlanosterol (rxn22207, EC 5.5.1.-)
- NADP + 31-norcycloartenol <=> NADPH + H+ + 31-norcycloartenone (rxn59094)